A KEGG ortholog group

Pathways:
* African trypanosomiasis (map05143)

This ortholog is haptoglobin-related protein.
KEGG ortholog K14477
Symbol: HPR

Genes in model organisms:
* Homo sapiens (human): HPR

References:
* Pays E and Vanhollebeke B. Human innate immunity against African trypanosomes. Curr Opin Immunol 21:493-8 (2009) PMID:19559585
